# Metastasis
Organism: Homo sapiens
Source: CancerSEA, state

Members (166):
1. ACKR3, AFP, AGR2, AKT1, ALDH1A1, ANGPTL4, ANXA1, ANXA2, AQP5, ATF3, AURKA, AXL, B2M, BMI1, BMP2, BRAF, BSG, CA9, CCDC88A, CCN1, CCN2, CCND1, CCR7, CD24, CD274, CD44, CDCP1, CDH17, CDH2, CEACAM1, CEACAM5, CLIC1, CRP, CTNND1, CTSB, CTSK, CTSL, CTTN, CXCL12, CXCL2, CXCL8, CXCR2, DDR2, EGF, EGFR, EGR1, EPAS1, EPCAM, ERBB2, ERBB3
2. ESR1, ESR2, EZH2, EZR, F2RL1, FGFR1, FLOT2, FLT1, FLT4, FN1, FOXC2, FOXM1, GLI1, HGF, HIF1A, HMGA1, HMGA2, HPSE, ID1, IDO1, IGF1R, IGF2BP3, IL6, ITGA3, ITGA5, ITGA6, ITGAV, ITGB1, ITGB3, JAG1, KDR, KRAS, KRT19, L1CAM, LAMC2, LASP1, LGALS3, LOX, LOXL2, MACC1, MCAM, MDM2, MET, MIF, MKI67, MME, MMP1, MMP11, MMP13, MMP14
3. MMP2, MMP3, MMP7, MMP9, MSN, MST1R, MTA1, MTDH, MUC1, MYC, NEDD9, NOTCH1, NTRK2, PCNA, PDGFRA, PDPN, PIK3CA, PKM, PLAU, PLAUR, POSTN, PRKCI, PROM1, PSCA, PTGS2, PTHLH, PTK2, PTP4A3, PTTG1, PXN, RAB25, RAC1, RELA, RHOC, ROCK1, S100A4, SATB1, SDCBP, SELE, SELP, SLC2A1, SNAI1, SNAI2, SNCG, SOX4, SPARC, SPP1, SRC, STAT3, STMN1
4. TERT, TGFBI, TGM2, TIMP1, TMPRSS4, TNFSF11, TYMP, VCAN, VEGFA, VEGFC, VEGFD, VIM, WASF3, YAP1, ZEB1, ZEB2